Curated chemical-gene interactions, Comparative Toxicogenomics Database
Organism: Rattus norvegicus

The compound results in increased expression of mRNA:
- G6pd, Gpx3, Gss, Gsta2, Gstt2, Prdx2 (PMID 18598687)

The compound results in decreased activity of protein:
- Maoa, Maob (PMID 16086033)

Compound: (N-propargyl-(3R) aminoindan-5-yl)-ethyl methyl carbamate (MeSH C423264)
